Relations of Homo sapiens OR5M9 in Comparative Toxicogenomics Database, through Pathway Commons

OR5M9 is affected by aflatoxin B1 [PMID 27153756].